Relations of Homo sapiens CHGB in Comparative Toxicogenomics Database, through Pathway Commons
Gene-to-gene relations here were derived automatically, often by joining two papers through a shared chemical. They need not mean that one gene acts on the other.

CHGB has its expression controlled by NOG [PMID 27188386]; TGFB1 [PMID 30165855].
CHGB is affected by 17beta-estradiol [PMID 30165855]; 2-methylcholine [PMID 21179406]; Arsenic Trioxide [PMID 15761015]; BKM120 [PMID 36139627]; CGP 52608 [PMID 28238834]; Resveratrol [PMID 25888808]; benzo[a]pyrene [PMID 27901495]; bisphenol A [PMID 33670352]; cadmium dichloride [PMID 26472689]; cisplatin [PMID 27392435]; dorsomorphin [PMID 27188386]; lycopene [PMID 16886892]; methylarsonous acid [PMID 23876855]; methylmercury chloride [PMID 28001369]; silicon dioxide [PMID 25895662]; sotorasib [PMID 36139627]; trametinib [PMID 36139627]; trichostatin A [PMID 24935251]; triclosan [PMID 30510588]; tunicamycin [PMID 29453283]; urethane [PMID 28818685]; valproic acid [PMID 23179753, 24383497, 25979313, 26272509, 27188386, 28001369].
CHGB is in a complex with RORA.